Reaction: an [E2 ubiquitin-conjugating enzyme]-L-cysteine + a [HECT-type E3 ubiquitin transferase]-S-ubiquitinyl-L-cysteine = an [E2 ubiquitin-conjugating enzyme]-S-ubiquitinyl-L-cysteine + a [HECT-type E3 ubiquitin transferase]-L-cysteine
Mass and charge balanced.
Compounds:
- an [E2 ubiquitin-conjugating enzyme]-L-cysteine (MNXM147038; metacycM:Ubiquitin-carrier-protein-E2-L-cysteine), C3H5NOS*2, charge 0, SMILES [*]N[C@@H](CS)C([*])=O
- a [HECT-type E3 ubiquitin transferase]-S-ubiquitinyl-L-cysteine (MNXM148074; metacycM:S-ubiquitinyl-HECT-E3-UCP-L-cysteine), C5H7N2O2S*3, charge 0, SMILES [*]NCC(=O)SC[C@H](N[*])C([*])=O
- an [E2 ubiquitin-conjugating enzyme]-S-ubiquitinyl-L-cysteine (MNXM147042; metacycM:S-ubiquitinyl-UCP-E2-L-cysteine), C5H7N2O2S*3, charge 0, SMILES [*]NCC(=O)SC[C@H](N[*])C([*])=O
- a [HECT-type E3 ubiquitin transferase]-L-cysteine (MNXM147948; metacycM:HECT-Ubiquitin-carrier-protein-E3-L-cys), C3H5NOS*2, charge 0, SMILES [*]N[C@@H](CS)C([*])=O

The same reaction in each source database:
- MetaCyc: an [E2 ubiquitin-conjugating enzyme]-S-ubiquitinyl-L-cysteine + a [HECT-type E3 ubiquitin transferase]-L-cysteine => an [E2 ubiquitin-conjugating enzyme]-L-cysteine + a [HECT-type E3 ubiquitin transferase]-S-ubiquitinyl-L-cysteine

Names: HECT-type E3 ubiquitin transferase
EC numbers: 2.3.2.26 (HECT-type E3 ubiquitin transferase)
Source identifiers: MetaCyc RXN-15559
MetaNetX MNXR119448
